Collagen type I trimer
Organism: Rattus norvegicus
Complex Portal accession: CPX-3104
Also called: Type I collagen
Assembly: Heterotrimer

Form the fibrils of tendon, ligaments and bones, also present in skin. In bones the fibrils are mineralized with calcium hydroxyapatite.

Properties: Triple-helices consisting of about 1000 amino acids per chain forming a coiled coil structure. Each polypeptide forms a left-handed helix in which every third residue, glycine, comes into the center of the superhelix. Propeptides (telopeptides) at both ends of the molecular precursor undergo highly complex fibrillogenesis.

Gene Ontology: extracellular matrix structural constituent (GO:0005201); collagen type I trimer (GO:0005584); collagen fibril organization (GO:0030199)

Components:
- Col1a1 (Collagen alpha-1(I) chain, UniProt P02454), 2 copies
- Col1a2 (Collagen alpha-2(I) chain, UniProt P02466), 1 copy

PDB structures: 3hr2, 3hqv
Evidence: physical interaction evidence used in manual assertion (ECO:0000353)
References: PMID 1916105, PMID 17876790, PMID 16751282